Reaction: H2O + myo-Inositol 4-phosphate <-> Phosphate + myo-Inositol (SABIO-RK)

Bos taurus: inositol-phosphate phosphatase (EC 3.1.3.25), IMPA1 (P20456). Source: The purification and properties of myo-inositol monophosphatase from bovine brain (PMID 2833231).
  - H2O + myo-Inositol 4-phosphate => Phosphate + myo-Inositol; tissue brain; cofactor Mg2+; rate law Michaelis-Menten; pH 8, 37 °C; Vmax 0.0006633 ± 4e-05 mol s^-1 g^-1, concentration(Mg2+) 0.003 M, concentration(myo-Inositol 4-phosphate) 0.0002 to 0.001 M, Km(myo-Inositol 4-phosphate) 0.00023 ± 3e-05 M
  - H2O + myo-Inositol 4-phosphate => myo-Inositol + Phosphate; tissue brain; cofactor Mg2+; rate law Michaelis-Menten; pH 8, 37 °C; Km(myo-Inositol 4-phosphate) 0.00019 ± 5e-05 M, concentration(myo-Inositol 4-phosphate) 0.0002 to 0.001 M, concentration(Mg2+) 0.003 M, Vmax 0.0007283 ± 9.667e-05 mol s^-1 g^-1
  - H2O + myo-Inositol 4-phosphate => myo-Inositol + Phosphate; tissue brain; cofactor Mg2+; rate law Michaelis-Menten; pH 8, 37 °C; Km(myo-Inositol 4-phosphate) 0.00023 ± 6e-05 M, Vmax 0.000795 ± 0.0001 mol s^-1 g^-1, concentration(Mg2+) 0.003 M, concentration(myo-Inositol 4-phosphate) 0.0002 to 0.001 M
  - myo-Inositol 4-phosphate + H2O => myo-Inositol + Phosphate; tissue brain; inhibited by Li+; cofactor Mg2+; rate law Uncompetitive inhibition; pH 8, 37 °C; Ki(Li+) 0.00026 M, concentration(Mg2+) 0.003 M, concentration(myo-Inositol 4-phosphate) 0.0002 to 0.001 M
Rattus norvegicus: inositol-phosphate phosphatase (EC 3.1.3.25). Source: Dephosphorylation of 1D-myo-inositol 1,4-bisphosphate in rat liver (PMID 2848493).
  - H2O + myo-Inositol 4-phosphate => Phosphate + myo-Inositol; tissue liver; inhibited by Li+; IC50(Li+) 1e-05 M, concentration(1D-myo-Inositol 4-monophosphate) 1e-08 to 5e-08 M
  - myo-Inositol 4-phosphate + H2O => Phosphate + myo-Inositol; tissue liver; concentration(1D-myo-Inositol 4-monophosphate) 1e-08 to 5e-08 M, unimolecular rate constant 0.071 ± 0.001 s^-1
Rattus norvegicus: inositol-phosphate phosphatase (EC 3.1.3.25). Source: Pathways of dephosphorylation of 1-D-myo-inositol 1,4,5-trisphosphate in GH3 pituitary tumor cells (PMID 8392378).
  - H2O + myo-Inositol 4-phosphate => Phosphate + myo-Inositol; tissue GH3 cell; activated by Mg2+; inhibited by Li+; IC50(Li+) 0.0034 M, concentration(Mg2+) 0.004 M, concentration(Li+) 0 to 0.01 M, concentration(myo-Inositol 4-phosphate) 1e-06 to 3e-06 M
  - myo-Inositol 4-phosphate + H2O => myo-Inositol + Phosphate; tissue GH3 cell; activated by Mg2+; rate law Michaelis-Menten; pH 7.2, 37 °C; Vmax 4.667e-09 mol s^-1 g^-1, Km(myo-Inositol 4-phosphate) 5e-06 M, concentration(Mg2+) 0.004 M